Reactions and enzymes of one metabolic pathway
- chlorophyll synthase (EC 2.5.1.62) [Arabidopsis thaliana CHLG]: chlorophyllide a + phytyl diphosphate = chlorophyll a + diphosphate
   note: natural substrates
   ids: KEGG R06284; MetaCyc RXN1F-66; BRENDA BR47669
-  (EC SPONTANEOUS); chlorophyllide-a oxygenase (EC 1.14.13.122) [Arabidopsis thaliana CAO]: chlorophyllide a + O2 + NADPH + H+ = 71-hydroxychlorophyllide a + H2O + NADP+
   note: first step of two-step reaction (see R10080, R08203+R08204); |FRAME: CHLOROPHYLL-B "Chlorophyll b"| is required for the assembly of stable light-harvesting complexes (LHCs) in the chloroplast of green algae, cyanobacteria and plants|CITS: [10758481][15086960]|. Contains a mononuclear iron centre |CITS: [15086960]|. The enzyme catalyses two successive hydroxylations at the 7-methyl group of |FRAME: CHLOROPHYLLIDE-A|. The second step yields the aldehyde hydrate, which loses H2O spontaneously to form |FRAME: CPD-7014| |CITS: [10758481]|. |FRAME: CHLOROPHYLL-A "Chlorophyll a"| and protochlorophyllide a are not substrates |CITS: [10758481]|.; natural substrates
   ids: KEGG R08203; MetaCyc RXN-7676; BRENDA BR48662
- chlorophyll synthase (EC 2.5.1.62) [Arabidopsis thaliana CHLG]: Chlorophyllide b + Phytyl diphosphate <=> Chlorophyll b + Diphosphate
   note: natural substrates
   ids: KEGG R09067; MetaCyc RXN-7674
- 7-hydroxymethyl chlorophyll a reductase (EC 1.17.7.2) [Arabidopsis thaliana HCAR]: chlorophyll a + H2O + 2 oxidized ferredoxin = 71-hydroxychlorophyll a + 2 reduced ferredoxin + 2 H+
   note: natural substrates, generic, protein
   ids: KEGG R09071; MetaCyc RXN-7679; BRENDA BR49827
- chlorophyll(ide) b reductase (EC 1.1.1.294) [Arabidopsis thaliana NOL, NYC1]: 7(1)-Hydroxychlorophyll a + NAD+ <=> Chlorophyll b + NADH + H+
   note: natural substrates
   ids: KEGG R09069; MetaCyc RXN-7678_WOP
-  (EC SPONTANEOUS): 71-hydroxychlorophyllide a + dioxygen + NADPH + H+ = 71-dihydroxychlorophyllide a + H2O + NADP+
   note: |FRAME: CHLOROPHYLL-B "Chlorophyll b"| is required for the assembly of stable light-harvesting complexes (LHCs) in the chloroplast of green algae, cyanobacteria and plants|CITS: [10758481][15086960]|. Contains a mononuclear iron centre |CITS: [15086960]|. The enzyme catalyses two successive hydroxylations at the 7-methyl group of |FRAME: CHLOROPHYLLIDE-A|. The second step yields the aldehyde hydrate, which loses H2O spontaneously to form |FRAME: CPD-7014| |CITS: [10758481]|. |FRAME: CHLOROPHYLL-A "Chlorophyll a"| and protochlorophyllide a are not substrates |CITS: [10758481]|.; natural substrates
   ids: MetaCyc RXN-7677
- chlorophyll(ide) b reductase (EC 1.1.1.294) [Arabidopsis thaliana NOL, NYC1]: chlorophyll b + NADPH = 7-hydroxymethyl chlorophyll a + NADP+
   note: natural substrates
   ids: KEGG R09070; MetaCyc RXN-7678; BRENDA BS404659
- no enzyme assigned: 71-dihydroxychlorophyllide a = chlorophyllide b + H2O
   note: natural substrates
   ids: MetaCyc RXN-18400
Gene names in square brackets are Swiss-Prot proteins with that EC number.

Pathway: chlorophyll cycle (MetaCyc pathway; reactions matched in BKMS-react)